# References for The Thiol-responsive Selenium-containing Transmembrane Anion Transporter (TSTAT) Family (TC 2.B.36)

Lang, C., X. Zhang, Z. Dong, Q. Luo, S. Qiao, Z. Huang, X. Fan, J. Xu, and J. Liu. (2016). Selenium-containing organic nanoparticles as silent precursors for ultra-sensitive thiol-responsive transmembrane anion transport. Nanoscale 8: 2960-2966.